TUBB4B
Organism: Homo sapiens
Identifier: P68371
Protein name: Tubulin beta-4B chain

Regulation collected from pathway and interaction resources:
- NUMA1 (Nuclear mitotic apparatus protein 1) activates TUBB4B [SIGNOR; PMID 11956313]
- hsa-miR-30a-5p targets the mRNA of TUBB4B [miRTarBase; PMID 23338554]
- Small molecules without a cited paper, each acts on TUBB4B: 10629256, 11354606, 13342, 138911098, 148124, 249332, 36314, 5311, 5311497, 5978, 6445540, 9854073 [CancerDrugsDB]
- Binding partners, no direction known: DLEU1 [HPRD, SPIKE; PMID 16169070]; DLST [HPRD, SPIKE; PMID 16169070]; HSP90AA1 [HINT, Wang; PMID 21360678, 35271311]; PSME1 [HPRD, SPIKE; PMID 16169070]; TUBA1A [HINT, Wang; PMID 35271311, 36191189]; TUBG1 [HPRD, Wang; PMID 14594945]; YWHAE [InnateDB, Wang; PMID 20462248]

Intercellular roles and location: ecm, extracellular, intracellular, receptor